Nitrobenzoates
Homo sapiens, Comparative Toxicogenomics Database, MeSH D009579

Nitrobenzoates results in decreased expression of protein:
- MYC (PMID 26036281)

Interactions in context:
- ALB protein binds to and affects the transport of Nitrobenzoates (PMID 8831264)

Effects on cell and tissue processes:
- Nitrobenzoates results in decreased ATP biosynthetic process, in HL-60 Cells (PMID 26036281)
- Nitrobenzoates results in decreased ATP biosynthetic process, in Lung, Cell Line, Tumor (PMID 26036281)
- Nitrobenzoates results in increased cellular lipid biosynthetic process, in Lung, Cell Line, Tumor (PMID 26036281)
- Nitrobenzoates results in increased myeloid cell differentiation, in HL-60 Cells (PMID 26036281)
- Nitrobenzoates results in increased negative regulation of mitotic cell cycle, in HL-60 Cells (PMID 26036281)
